MNXR179210: CDP-Diacylglycerol synthetase, yeast-specific, mitochondrial

Reaction: 100 CTP + Phosphatidate, yeast-specific = 100 diphosphate + cdpdag_BS
Not balanced or not checked.

The same reaction in each source database:
- ModelSEED rxn30365 (CDP-Diacylglycerol synthetase, yeast-specific, mitochondrial; CDP-Diacylglycerol synthetase, yeast-specific; DASYNm_SC): CTP + H+ + 0.01 Phosphatidate, yeast-specific = PPi + 0.01 cdpdag_BS
